Glyoxylate cycle in Saccharomyces cerevisiae (strain ATCC 204508 / S288c) (Baker's yeast)

Class: Carbohydrate metabolism

Sub-pathway: (S)-malate from isocitrate
Step 1 of 2: Isocitrate lyase, gene ICL1 (YER065C), UniProt P28240, EC 4.1.3.1, 4.1.3.30
  D-threo-isocitrate = glyoxylate + succinate [RHEA:13245] PMID:1551398, PMID:23159490, PMID:3059712, PMID:4259654
  (2S,3R)-3-hydroxybutane-1,2,3-tricarboxylate = pyruvate + succinate [RHEA:16809] PMID:3059712, PMID:4259654
  Cofactors: Mg(2+)
  Regulation: Phosphorylated and inactivated after addition of glucose to the cell culture (repressing conditions).
  Location: Cytoplasm. Secreted, extracellular space, extracellular matrix. Vacuole
  Function: Catalyzes the formation of succinate and glyoxylate from isocitrate, a key step of the glyoxylate cycle, which operates as an anaplerotic route for replenishing the tricarboxylic acid cycle. Required for growth on ethanol or acetate, but dispensable when fermentable carbon sources are available. Also acts on 2-methylisocitrate.
  Evidence for the pathway: curator inference (PMID:3059712, PMID:4259654)
Step 2 of 2: Malate synthase 1, gene MLS1 (YNL117W), UniProt P30952, EC 2.3.3.9
  glyoxylate + acetyl-CoA + H2O = (S)-malate + CoA + H(+) [RHEA:18181]
  Cofactors: Mg(2+)
  Location: Peroxisome matrix
  Function: Malate synthase which takes part in the glyoxylate cycle (PubMed:1454530). MLS1 activity is essential for cells to grow on oleic acid as a sole carbon source (PubMed:11846793). Two steps of the glyoxylate cycle take place in the cytosol, the splitting of isocitrate into succinate and glyoxylate, and the dehydrogenation of malate to oxaloacetate (PubMed:1454530). However, the formation of malate from glyoxylate and acetyl-CoA undertaken MLS1, occurs in the peroxisomes when cells are grown on oleic acid (Probable). The source of acetyl-CoA being either peroxisomal when breaking down fatty acids, or cytosolic when extra-cellular two-carbon substrates are used, therefore, although not strictly essential, the peroxisomal localization of MLS1 appears to be advantageous for cells growing on oleic acid, in that acetyl-CoA production and utilization are thereby intimately compartmentalized together to increase efficiency (Probable).
  Evidence for the pathway: by similarity
